iEC1344_C: Arginine and proline metabolism
Organism: Escherichia coli C
47 reactions and 43 genes.
The model file names no subsystems; reactions are grouped by the subsystem or pathway that their identifiers have in BiGG, VMH, KEGG or MetaCyc, so a group may be only a fragment of its pathway.

reaction | equation | compartment | EC | gene rule | PMID
Acetylornithine deacetylase | N2-Acetyl-L-ornithine + H2O -> Acetate + Ornithine | cytosol | 3.5.1.16, 3.5.1.14 | ArgE | -
Ornithine carbamoyltransferase | Carbamoyl phosphate + Ornithine <-> L-Citrulline + H+ + Phosphate | cytosol | 2.1.3.3 | ArgI or Deleted | -
Argininosuccinate synthase | L-Aspartate + ATP + L-Citrulline -> AMP + N(omega)-(L-Arginino)succinate + H+ + Diphosphate | cytosol | 6.3.4.5 | ArgG | -
Argininosuccinate lyase | N(omega)-(L-Arginino)succinate <-> L-Arginine + Fumarate | cytosol | 4.3.2.1 | ArgH | -
Arginine succinyltransferase | L-Arginine + Succinyl-CoA -> CoA + H+ + N2-Succinyl-L-arginine | cytosol | 2.3.1.109 | AstA | -
Succinylarginine dihydrolase | 2 H2O + 2 H+ + N2-Succinyl-L-arginine -> CO2 + 2 Ammonium + N2-Succinyl-L-ornithine | cytosol | 3.5.3.23 | AstB | -
Succinylornithine transaminase | 2-Oxoglutarate + N2-Succinyl-L-ornithine -> L-Glutamate + N2-Succinyl-L-glutamate 5-semialdehyde | cytosol | 2.6.1.81 | AstC | -
N-acetylglutamate synthase | Acetyl-CoA + L-Glutamate -> N-Acetyl-L-glutamate + CoA + H+ | cytosol | 2.3.1.1 | ArgA | -
Acetylglutamate kinase | N-Acetyl-L-glutamate + ATP -> N-Acetyl-L-glutamyl 5-phosphate + ADP | cytosol | 2.7.2.8 | ArgB | -
N-acetyl-g-glutamyl-phosphate reductase | N-Acetyl-L-glutamate 5-semialdehyde + NADP+ + Phosphate <-> N-Acetyl-L-glutamyl 5-phosphate + H+ + NADPH | cytosol | 1.2.1.38 | ArgC | -
Acetylornithine transaminase | N2-Acetyl-L-ornithine + 2-Oxoglutarate <-> N-Acetyl-L-glutamate 5-semialdehyde + L-Glutamate | cytosol | 2.6.1.11 | AstC or ArgD | -
N-acetylornithine deacetylase | N-Acetyl-L-glutamate 5-semialdehyde + H2O -> Acetate + L-Glutamate 5-semialdehyde | cytosol | - | ArgE | -
L-glutamate 5-semialdehyde dehydratase (spontaneous) | L-Glutamate 5-semialdehyde -> 1-Pyrroline-5-carboxylate + H2O + H+ | cytosol | - | none (spontaneous) | -
1-pyrroline-5-carboxylate dehydrogenase | 1-Pyrroline-5-carboxylate + 2 H2O + NAD+ -> L-Glutamate + H+ + NADH | cytosol | 1.5.1.12, 1.2.1.88 | PutA | -
Glutamate 5-kinase | ATP + L-Glutamate -> ADP + L-Glutamate 5-phosphate | cytosol | 2.7.2.11 | ProB | -
Glutamate-5-semialdehyde dehydrogenase | L-Glutamate 5-phosphate + H+ + NADPH -> L-Glutamate 5-semialdehyde + NADP+ + Phosphate | cytosol | 1.2.1.41 | ProA | -
2-keto-4-methylthiobutyrate transamination | 2-keto-4-methylthiobutyrate + L-Glutamate -> 2-Oxoglutarate + L-Methionine | cytosol | 2.6.1.57, 2.6.1.5 | - | -
4-aminobutyrate transaminase | 4-Aminobutanoate + 2-Oxoglutarate -> L-Glutamate + Succinic semialdehyde | cytosol | 2.6.1.19 | GabT or PuuE | -
Gamma-hydroxybutyrate dehydrogenase (NADH) | H+ + NADH + Succinic semialdehyde <-> Gamma-hydroxybutyrate + NAD+ | cytosol | 1.1.1.61 | YihU | -
Succinate-semialdehyde dehydrogenase (NAD) | H2O + NAD+ + Succinic semialdehyde -> 2 H+ + NADH + Succinate | cytosol | 1.2.1.16, 1.2.1.24 | Sad | -
Succinate-semialdehyde dehydrogenase (NADP) | H2O + NADP+ + Succinic semialdehyde -> 2 H+ + NADPH + Succinate | cytosol | 1.2.1.79, 1.2.1.16 | GabD or Sad | -
Putrescine Transaminase | 2-Oxoglutarate + Putrescine -> 4-Aminobutanal + L-Glutamate | cytosol | 2.6.1.29, 2.6.1.82 | PatA | -
Aminobutyraldehyde dehydrogenase | 4-Aminobutanal + H2O + NAD+ -> 4-Aminobutanoate + 2 H+ + NADH | cytosol | 1.2.1.19, 1.2.1.3, 1.2.1.- | Prr | -
Pyrroline-5-carboxylate reductase | 1-Pyrroline-5-carboxylate + 2 H+ + NADPH -> NADP+ + L-Proline | cytosol | 1.5.1.2 | ProC | -
Proline dehydrogenase | FAD + L-Proline -> 1-Pyrroline-5-carboxylate + FADH2 + H+ | cytosol | 1.5.-.-, 1.5.99.8 | PutA | -
Succinylglutamic semialdehyde dehydrogenase | H2O + NAD+ + N2-Succinyl-L-glutamate 5-semialdehyde -> 2 H+ + NADH + N2-Succinyl-L-glutamate | cytosol | 1.2.1.71 | AstD | -
Succinylglutamate desuccinylase | H2O + N2-Succinyl-L-glutamate -> L-Glutamate + Succinate | cytosol | 3.5.1.96 | AstE | -
Arginine decarboxylase | L-Arginine + H+ -> Agmatine + CO2 | cytosol | 4.1.1.19 | AdiA | -
Agmatinase | Agmatine + H2O -> Putrescine + Urea | cytosol | 3.5.3.11 | SpeB | -
Spermidine synthase | S-Adenosylmethioninamine + Putrescine -> 5-Methylthioadenosine + H+ + Spermidine | cytosol | 2.5.1.16 | SpeE | -
Methylthioadenosine nucleosidase | 5-Methylthioadenosine + H2O -> 5-Methylthio-D-ribose + Adenine | cytosol | 3.2.2.9, 3.2.2.16 | Mtn | -
5-methylthioribose kinase | 5-Methylthio-D-ribose + ATP -> 5-Methylthio-5-deoxy-D-ribose 1-phosphate + ADP + H+ | cytosol | 2.7.1.100 | - | -
5-methylthioribose-1-phosphate isomerase | 5-Methylthio-5-deoxy-D-ribose 1-phosphate <-> 5-Methylthio-5-deoxy-D-ribulose 1-phosphate | cytosol | 5.3.1.23 | - | -
5-Methylthio-5-deoxy-D-ribulose 1-phosphate dehydratase | 5-Methylthio-5-deoxy-D-ribulose 1-phosphate -> 2,3-diketo-5-methylthio-1-phosphopentane + H2O | cytosol | 4.2.1.109 | - | -
2,3-diketo-5-methylthio-1-phosphopentane degradation reaction | 2,3-diketo-5-methylthio-1-phosphopentane + H2O + O2 -> 2-keto-4-methylthiobutyrate + Formate + 2 H+ + Phosphate | cytosol | - | - | -
2,3-diketo-5-methylthio-1-phosphopentane degradation reaction | 2,3-diketo-5-methylthio-1-phosphopentane + 3 H2O + 2 NAD+ -> 2-keto-4-methylthiobutyrate + Formate + 4 H+ + 2 NADH + Phosphate | cytosol | - | - | -
Glutathionylspermidine synthetase | ATP + Reduced glutathione + Spermidine -> ADP + Glutathionylspermidine + H+ + Phosphate | cytosol | 6.3.1.8, 6.3.1.9 | Gss | -
Glutathionylspermidine amidase | Glutathionylspermidine + H2O -> Reduced glutathione + Spermidine | cytosol | 3.5.1.-, 3.5.1.78 | Gss | -
Spermidine acetyltransferase (N8) | Acetyl-CoA + Spermidine -> CoA + H+ + N8-Acetylspermidine | cytosol | 2.6.1.29, 2.3.1.57 | SpeG | -
Spermidine acetyltransferase | Acetyl-CoA + Spermidine -> N1-Acetylspermidine + CoA + H+ | cytosol | 2.3.1.57 | SpeG | -
Ornithine Decarboxylase | H+ + Ornithine -> CO2 + Putrescine | cytosol | 4.1.1.17 | SpeC or SpeF | -
Adenosylmethionine decarboxylase | S-Adenosyl-L-methionine + H+ -> S-Adenosylmethioninamine + CO2 | cytosol | 4.1.1.50 | SpeD | -
Aminopropylcadaverine synthase | 1,5-Diaminopentane + S-Adenosylmethioninamine -> 5-Methylthioadenosine + H+ + N-3-aminopropyl-1,5-diaminopentane | cytosol | 2.5.1.16 | SpeE | -
Aminopeptidase (pro-gly) | H2O + L-Prolinylglycine -> Glycine + L-Proline | cytosol | - | PepA or PepD or PepB or PepN | -
Carbamoyl-phosphate synthase (glutamine-hydrolysing) | 2 ATP + L-Glutamine + H2O + Bicarbonate -> 2 ADP + Carbamoyl phosphate + L-Glutamate + 2 H+ + Phosphate | cytosol | 6.3.5.5 | CarA and CarB | -
Arginine decarboxylase | L-Arginine + H+ -> Agmatine + CO2 | periplasm | 4.1.1.19 | SpeA | -
GUANIDINOBUTANAMIDE-NH3-RXN | 4 Guanidinobutanamide + H2O -> 4 Guanidinobutanoate + Ammonium | cytosol | 3.5.1.4 | locus_2820 or locus_175 | -

Genes: GabT, PuuE, Prr, ArgB, ArgA, ArgE, AstC, ArgD, ArgC, SpeD, SpeB, PepA, PepD, PepB, PepN, SpeE, AstA, CarA, CarB, AdiA, SpeA, ArgH, ArgG, YihU, ProA, ProB, ArgI, Deleted, Mtn, Gss, SpeC, SpeF, PutA, ProC, PatA, SpeG, Sad, GabD, AstB, AstE, AstD, locus_2820, locus_175